Mechanism of diabetes promoting myocardial fibrosis via AMP-activated protein kinase (AMPK)/enhancer of zeste homolog 2 (EZH2)/peroxisome proliferator-activated receptor G (PPARG) signaling pathway
Diabetes Promotes Myocardial Fibrosis via AMPK/EZH2/PPAR-γ Signaling Pathway. Shan-Shan Li, et al. Diabetes Metab J. 2024 Jul;48(4). PMC11307123, F6

The mechanism of diabetes promoting myocardial fibrosis via AMP-activated protein kinase (AMPK)/enhancer of zeste homolog 2 (EZH2)/peroxisome proliferator-activated receptor γ (PPAR-γ) signaling pathway. Under normal glucose, phosphorylation of AMPK phosphorylates EZH2, which inhibits the trimethylation activity EZH2, leading to expression of PPAR-γ and inhibition of myocardial fibroblasts activation. Under the condition of diabetics, high glucose inactivates AMPK, increases trimethylation activity EZH2 by reducing the phosphorylation of EZH2 at T311, which represses transcription of PPAR-γ and suppressed diabetic fibrosis. P, phosphorylation; EED, embryonic ectoderm development; SUZ12, suppressor of zest 12; H3K27me3, histone H3 lysine 27 trimethylation; TGF-β, transforming growth factor-β; α-SMA, α-smooth muscle actin; GSK126, competitive inhibitor of PRC2

Text mining of the figure suggests these Homo sapiens genes: EED, EZH2, SUZ12
